myrtecaine
Homo sapiens, Comparative Toxicogenomics Database, MeSH C011940

Interactions in context:
- myrtecaine inhibits the reaction [SLC22A2 protein results in increased uptake of 4-(4-dimethylaminostyryl)-1-methylpyridinium] (PMID 21599003)
